Automatic matches of the figure's words to Homo sapiens gene names (unchecked): RPE65, UVRAG, TP63, CKAP4, TP73, ARHGAP24, TP53, SLURP1

Caption: Graphical summary illustrating how molecular signatures, such as the p53(box-I) motif, co-evolve at the mRNA and protein levels along with interacting partners, such as the MDM2 E3 ligase (MDM family), to mediate the transition from an environmentally-induced type of interaction and function to a well-regulated interplay, driven by specific molecular interactions forming a signalling pathway that mediates the regulation of p53. Such signatures are of high potential value in molecular diagnostics for genetic diseases such as cancer and in precision medicine
Paper: Shaping the regulation of the p53 mRNA tumour suppressor: the co-evolution of genetic signatures. Konstantinos Karakostis, et al. BMC Cancer. 2019;19:915. PMC6743176, F4
Pathway figure: Shaping the regulation of the p53 mRNA tumour suppressor: the co-evolution of genetic signatures
